MNXR113304: (3S)-2,3-epoxy-2,3-dihydrosqualene mutase (cyclizing, parkeol-forming)

Reaction: (S)-2,3-epoxysqualene (MNXM727928) = parkeol (MNXM737669)
Mass and charge balanced.
Compounds:
- (S)-2,3-epoxysqualene (MNXM727928; chebi:15441), C30H50O, charge 0, SMILES CC(C)=CCC/C(C)=C/CC/C(C)=C/CC/C=C(\C)CC/C=C(\C)CC[C@@H]1OC1(C)C
- parkeol (MNXM737669; chebi:63460), C30H50O, charge 0, SMILES CC(C)=CCC[C@@H](C)[C@H]1CC[C@@]2(C)[C@@H]3CC[C@H]4C(C)(C)[C@@H](O)CC[C@]4(C)C3=CC[C@]12C
EC numbers: 5.4.99.47 (parkeol synthase)

The same reaction in each source database:
- KEGG R09907 ((3S)-2,3-epoxy-2,3-dihydrosqualene mutase (cyclizing, parkeol-forming)): (S)-2,3-Epoxysqualene <=> Parkeol
- MetaCyc RXN-12842: (3S)-2,3-epoxy-2,3-dihydrosqualene => parkeol
- Rhea 31851: (S)-2,3-epoxysqualene = parkeol
- ModelSEED rxn16745 ((3S)-2,3-epoxy-2,3-dihydrosqualene mutase (cyclizing, parkeol-forming); R09907; parkeol synthase): Squalene 2,3-oxide = Parkeol
